Curated chemical-gene interactions, Comparative Toxicogenomics Database
Organism: Canis lupus familiaris

Effects on cell and tissue processes:
- [Microplastics results in increased abundance of the compound] which affects spermatogenesis, in Testis, Spermatozoa (PMID 38745431)

Compound: Polyvinyl Chloride (MeSH D011143)
